Spatial distribution and functions of calcium-activated potassium channels in the vascular wall
Calcium-activated potassium channels and endothelial dysfunction: therapeutic options?. Michel Félétou. Br J Pharmacol. 2009 Feb;156(4):545-562. PMC2697708, F2

Spatial distribution and functions of calcium-activated potassium channels in the vascular wall. SKCa (SK3) and IKCa (IK1) are preferentially expressed in ECs. SKCa are preferentially located in caveolin-rich domains, at sites of homocellular endothelial gap junctions. A global increase in endothelial [Ca2+]i preferentially activates SKCa and an EDHF-mediated response involving a Cx-dependent pathway (). IKCa are preferentially localized at the sites of endothelial projections towards the underlying smooth muscle cells. Co-localized sarcoplasmic reticulum elements and associated local calcium release (calcium pulsar) regulate IK1 activation and vascular tone via potassium efflux and subsequent activation of smooth muscle Na+/K+-ATPase (). The activation of these two channels also favours calcium entry, amplifying NO production (). When BKCa channels are expressed in the ECs they can also contribute to this latter mechanism (). BKCa are preferentially expressed in smooth muscle cells and are often clustered in large groups. They are activated by calcium sparks or following a global increase in smooth muscle [Ca2+]i. They generate STOCs, leading to arterial smooth muscle hyperpolarization and relaxation (). IKCa are expressed in VSMCs undergoing de-differentiation and are involved in their proliferation (). BKCa, calcium-activated potassium channels of large conductance; Cx, connexin; EC, endothelial cell; EDCF, endothelium-derived contracting factor; eNOS, endothelial nitric oxide synthase; IKCa, calcium-activated potassium channels of intermediate conductance; IP3R, IP3 recepteur; Kir, inwardly rectifying potassium channel; NO, nitric oxide; RyR, ryanodine receptor; SKCa, calcium-activated potassium channels of small conductance; STOCs, spontaneous transient outward currents; TRPV4, vanilloid transient receptor potential channel 4; VSMC, vascular smooth muscle cell.
